Ribosome maturation factor RimP (rimP, UniProt P0A8A8)

Organism: Escherichia coli K-12

Function:
Required for maturation of 30S ribosomal subunits, probably at a late stage of ribosomal protein binding, while Era is associated and after RimM (PubMed:20188109).

Reactions it takes part in:
Ribosome maturation factor RimP => Ribosome maturation factor RimP